# DHFR
Organism: Homo sapiens

Complexes listed under this subunit:
- DHFR x2 [PDB; PDB:1dhf, PDB:2c2s, PDB:4kbn, PDB:2c2t, PDB:2dhf, PDB:6dav, PDB:4kak, PDB:6de4]